Pathway figure: The hexosamine biosynthetic pathway (HBP) as a nutrient sensor
Paper: Enhanced activation of a “nutrient-sensing” pathway with age contributes to insulin resistance. Francine H. Einstein, et al. FASEB J. 2008 Oct;22(10):3450-3457. PMC2537426, F1
Candidate Homo sapiens genes, from OCR of the figure and alias matching: GFPT1, SP1

Caption: The hexosamine biosynthetic pathway (HBP) as a nutrient sensor. Glucose is transported into the cell and phosphorylated to form glucose-6-phosphate (Glu-6-P). Glu-6-P may be converted to glycogen or further metabolized through glycolysis [Glu-6-P converted to F-6-P to triose-phosphate (Triose-P)]. A small amount (∼1%) of Glu-6-P is diverted through HBP by the enzyme GFAT to form UDP-Glc-NAc, the major substrate for O-linked or N-linked glycosylation of intracellular proteins, which induces expression of various peptides. This pathway may be activated by any nutrient: Increased glucose will increase Glc-6-P levels and flux through the HBP; increased FFAs inhibit glycolysis and increase Glc-6-P levels and flux through the HBP; and increased amino acids increase the rate-limiting enzyme GFAT. If a nutrient-dependent flux increases severalfold (equivalent to only 3–6% of intracellular glucose), it can serve as a potent switch for glycosylation of transcription factors, activating the expression of harmful peptides and the induction of insulin resistance.
